Ro 48-8071
organism not stated, Comparative Toxicogenomics Database, MeSH C105726

Ro 48-8071 results in decreased activity of protein:
- LSS (PMID 9763219)
